Organism: Mus musculus

Receptors in cell-cell communication lists:
- Tacr1 (Substance-P receptor): listed by Baccin 2020, Cain 2020, CellChatDB v2, CellTalkDB, ConnectomeDB2025, LIANA mouse consensus, NeuronChatDB, NicheNet v1, OmniPath ligrecextra, Skelly 2018; TAC signalling; secreted signaling; KEGG: mmu04080; Neuropeptide; inferred from the human pair; stimulation; secreted ligand; curators' verdict: not expressed; PMID 22471406, 12548712, 1311270, 8702757, 8985159, 11786503, 7557266, 15265501, 9190866, 34711980, 23597562, 34878828, 37973972, 20937248
- Tacr2 (Substance-K receptor): listed by Baccin 2020, Cain 2020, CellChatDB v2, CellTalkDB, ConnectomeDB2025, LIANA mouse consensus, NicheNet v1, OmniPath ligrecextra, Skelly 2018; TAC signalling; secreted signaling; KEGG: mmu04080; inferred from the human pair; stimulation; secreted ligand; curators' verdict: not expressed; PMID 22474018, 10189055, 11137709, 12954451, 7961636, 11786503, 7682062, 8925404, 9190866, 23597562, 35882833, 7534932
- Tacr3 (Neuromedin-K receptor): listed by Baccin 2020, Cain 2020, CellTalkDB, ConnectomeDB2025, LIANA mouse consensus, NicheNet v1, OmniPath ligrecextra, Skelly 2018; inferred from the human pair; stimulation; secreted ligand; curators' verdict: not expressed; PMID 16563219, 11226387, 9272936, 1312036, 10189055, 9190866, 8990205, 7557266, 2176308, 10866201
- Grpr (Gastrin-releasing peptide receptor): listed by CellTalkDB, NicheNet v1; predicted; PMID 30554781
- Agtr1a (Type-1 angiotensin II receptor A): listed by NicheNet v1; predicted
- Avpr1a (Vasopressin V1a receptor): listed by NicheNet v1; predicted
- Avpr1b (Vasopressin V1b receptor): listed by NicheNet v1; predicted
- Bdkrb1 (B1 bradykinin receptor): listed by NicheNet v1; predicted
- Bdkrb2 (B2 bradykinin receptor): listed by NicheNet v1; predicted
- Cckar (Cholecystokinin receptor type A): listed by NicheNet v1; predicted
- Cckbr (Gastrin/cholecystokinin type B receptor): listed by NicheNet v1; predicted
- Cxcr3 (C-X-C chemokine receptor type 3): listed by OmniPath ligrecextra
- Dpp4 (Dipeptidyl peptidase 4): listed by LIANA mouse consensus
- Ednra (Endothelin-1 receptor): listed by NicheNet v1; predicted
- Ednrb (Endothelin receptor type B): listed by NicheNet v1; predicted
- F2r (Proteinase-activated receptor 1): listed by NicheNet v1; predicted
- F2rl1 (Proteinase-activated receptor 2): listed by NicheNet v1; predicted
- F2rl2 (Proteinase-activated receptor 3): listed by NicheNet v1; predicted
- F2rl3 (Proteinase-activated receptor 4): listed by NicheNet v1; predicted
- Fap (Prolyl endopeptidase FAP): listed by LIANA mouse consensus
- Fpr2 (Formyl peptide receptor 2): listed by NicheNet v1; predicted
- Gcgr (Glucagon receptor): listed by NicheNet v1; predicted
- Ghsr (Growth hormone secretagogue receptor type 1): listed by NicheNet v1; predicted
- Gnrhr (Gonadotropin-releasing hormone receptor): listed by NicheNet v1; predicted
- Hcrtr1 (Orexin/Hypocretin receptor type 1): listed by NicheNet v1; predicted
- Hcrtr2 (Orexin receptor type 2): listed by NicheNet v1; predicted
- Hrh1 (Histamine H1 receptor): listed by NicheNet v1; predicted
- Htr2a (5-hydroxytryptamine receptor 2A): listed by NicheNet v1; predicted
- Htr2b (5-hydroxytryptamine receptor 2B): listed by NicheNet v1; predicted
- Htr2c (5-hydroxytryptamine receptor 2C): listed by NicheNet v1; predicted
- Kiss1r (KiSS-1 receptor): listed by NicheNet v1; predicted
- Lpar1 (Lysophosphatidic acid receptor 1): listed by NicheNet v1; predicted
- Lpar2 (Lysophosphatidic acid receptor 2): listed by NicheNet v1; predicted
- Lpar4 (Lysophosphatidic acid receptor 4): listed by NicheNet v1; predicted
- Mchr1 (Melanin-concentrating hormone receptor 1): listed by NicheNet v1; predicted
- Nmbr (Neuromedin-B receptor): listed by NicheNet v1; predicted
- Nmur1 (Neuromedin-U receptor 1): listed by NicheNet v1; predicted
- Nmur2 (Neuromedin-U receptor 2): listed by NicheNet v1; predicted
- Npffr1: listed by NicheNet v1; predicted
- Npffr2 (Neuropeptide FF receptor 2): listed by NicheNet v1; predicted
- Npsr1 (Neuropeptide S receptor): listed by NicheNet v1; predicted
- Ntsr1 (Neurotensin receptor type 1): listed by NicheNet v1; predicted
- Ntsr2 (Neurotensin receptor type 2): listed by NicheNet v1; predicted
- Oprd1 (Delta-type opioid receptor): listed by NicheNet v1; predicted
- Oxtr (Oxytocin receptor): listed by NicheNet v1; predicted
- Prokr1 (Prokineticin receptor 1): listed by NicheNet v1; predicted
- Prokr2 (Prokineticin receptor 2): listed by NicheNet v1; predicted
- Qrfpr (Pyroglutamylated RF-amide peptide receptor): listed by NicheNet v1; predicted
- Trhr (Thyrotropin-releasing hormone receptor): listed by NicheNet v1; predicted
- Uts2r (Urotensin-2 receptor): listed by NicheNet v1; predicted
- Xcr1 (Chemokine XC receptor 1): listed by NicheNet v1; predicted

Ligand: Tac1
Protein name: Protachykinin-1